Curated chemical-gene interactions, Comparative Toxicogenomics Database
Organism: Gymnogyps californianus

The compound results in increased expression of mRNA:
- ESR1, ESR2 (PMID 26372180)

Interactions in context:
- ESR1 protein alternative form affects the susceptibility to the compound (PMID 31926130)

Compound: Ethinyl Estradiol (MeSH D004997)
